E 3040
Homo sapiens, Comparative Toxicogenomics Database, MeSH C095803

Interactions in context:
- [SLCO1B1 protein co-treated with ABCC2 protein] results in increased transport of E 3040 analog (PMID 19628752)
- E 3040 inhibits the reaction [SLC22A12 protein results in increased uptake of Uric Acid] (PMID 21272127)
